# unpaired
KEGG ortholog K16689
Symbol: UPD

Pathways:
  Hippo signaling pathway - fly (map04391)
  JAK-STAT signaling pathway (map04630)

Genes in model organisms:
  Drosophila melanogaster (fruit fly): upd3, upd2, upd1

References:
  Harrison DA et al. Drosophila unpaired encodes a secreted protein that activates the JAK signaling pathway. Genes Dev 12:3252-63 (1998) PMID:9784499
  Wright VM et al. Differential activities of the Drosophila JAK/STAT pathway ligands Upd, Upd2 and Upd3. Cell Signal 23:920-7 (2011) doi:10.1016/j.cellsig.2011.01.020
  Osman D et al. Autocrine and paracrine unpaired signaling regulate intestinal stem cell maintenance and division. J Cell Sci 125:5944-9 (2012) doi:10.1242/jcs.113100
